MNXR193943: reaction in the MetaNetX namespace

Reaction: dTDP-beta-L-rhamnose (MNXM1106112) + an [elongation factor P]-L-arginine (MNXM1134320) = an [elongation factor P]-N-(beta-L-rhamnosyl)-L-arginine (MNXM1134754) + dTDP (MNXM152) + H(+) (MNXM1)
Mass and charge balanced.
Compounds:
- dTDP-beta-L-rhamnose (MNXM1106112; chebi:57510), C16H24N2O15P2, charge -2, SMILES CC1=CN([C@H]2C[C@H](O)[C@@H](COP(=O)([O-])OP(=O)([O-])O[C@H]3O[C@@H](C)[C@H](O)[C@@H](O)[C@H]3O)O2)C(=O)NC1=O
- an [elongation factor P]-L-arginine (MNXM1134320; metacycM:Elongation-Factor-P-L-arginine), C6H13N4O*2, charge 1, SMILES [*]N[C@@H](CCCNC(N)=[NH2+])C([*])=O
- an [elongation factor P]-N-(beta-L-rhamnosyl)-L-arginine (MNXM1134754; metacycM:Rha-EF-P-L-arginine), C12H23N4O5*2, charge 1, SMILES [*]N[C@@H](CCCNC(=[NH2+])N[C@H]1O[C@@H](C)[C@H](O)[C@@H](O)[C@H]1O)C([*])=O
- dTDP (MNXM152; chebi:58369), C10H13N2O11P2, charge -3, SMILES CC1=CN([C@H]2C[C@H](O)[C@@H](COP(=O)([O-])OP(=O)([O-])[O-])O2)C(=O)NC1=O
- H(+) (MNXM1; mnx:PROTON), H, charge 1, SMILES [H+]
EC numbers: 2.4.1

The same reaction in each source database:
- MetaCyc RXN1G01-67: dTDP-beta-L-rhamnose + an [elongation factor P]-L-arginine => an [elongation factor P]-N-(beta-L-rhamnosyl)-L-arginine + dTDP + H+
